An enzyme

Reaction:
* ATP + 2'-deoxyadenosine = ADP + dAMP

Reactions in KEGG:
* ATP + Deoxyadenosine <=> ADP + dAMP (R02089)

Substrates:
* ATP; 2'-deoxyadenosine

Products:
* ADP; dAMP

Pathways:
* Purine metabolism (map00230)
* Metabolic pathways (map01100)

Name of this enzyme: 2'-deoxyadenosine kinase
EC 2.7.1.76
Class: Transferases > Transferring phosphorus-containing groups > Phosphotransferases with an alcohol group as acceptor
Systematic name: ATP:2'-deoxyadenosine 5'-phosphotransferase
Also called: purine-deoxyribonucleoside kinase; deoxyadenosine kinase (phosphorylating) (ambiguous); purine-deoxyribonucleoside kinase (ambiguous); deoxyadenosine kinase (ambiguous); ATP:deoxyadenosine 5'-phosphotransferase (ambiguous)

Comment:
* 2'-Deoxyguanosine can also act as acceptor. Possibly identical with EC 2.7.1.74 deoxycytidine kinase.

Orthologs:
* deoxyadenosine/deoxycytidine kinase (dck, K15519)
* deoxycitidine/deoxyadenosine/deoxyguanosine kinase (DCK, K00893): human DCK
* deoxyadenosine kinase (dak, K10353)

History:
* EC 2.7.1.76 created 1972

References:
* Chang CH et al. Purification and some properties of a deoxyribonucleoside kinase from L1210 cells. Cancer Res 42:3033-9 (1982) PMID:6284353
* Krygier V and Momparler RL. The regulatory properties of deoxyadenosine kinase. Biochim Biophys Acta 161:578-80 (1968) PMID:5667299
